Pathway figure: Evolution of haem biosynthetic and degradative pathways
Paper: Acquisition of exogenous haem is essential for tick reproduction. Jan Perner, et al. eLife. 2016;5:e12318. PMC4821805, F1
Candidate Homo sapiens genes, from OCR of the figure and alias matching: HMBS, UROS, UROD, CPOX, PPOX, FECH
Candidate Mus musculus genes, from OCR of the figure and alias matching: Hmbs, Uros, Urod, Cpox, Ppox, Fech

Caption: (A) General scheme of haem biosynthetic and degradative pathways in the eukaryotic cell. Haem biosynthesis (upper) is a series of eight reactions beginning in the mitochondria by condensation of succinyl coenzyme A with glycine, continuing in the cell cytoplasm, and finishing in the mitochondria with the final synthesis of the haem molecule. Haem degradation (lower) is mediated by haem oxygenase in the cell cytoplasm, releasing a ferrous iron, biliverdin, and carbon monoxide. (B) Evolution of haem biosynthetic and degradative pathways in arthropods, according to the available genomic projects. Similarly to vertebrates, hexapods (insects) including blood feeding mosquitoes (red-coloured body), possess all enzymes for haem biosynthesis and degradation. Chelicerates lack haem oxygenase, indicating iron acquisition from sources other than haem. Plant-feeding mites (green-coloured body) of the superorder Acariformes, as well as mite-predating mites (black-coloured body) of the superorder Parasitiformes, possess a complete set of genes for haem biosynthesis. Ticks, which feed solely on blood (red-coloured body) retained only the last three enzymes (mitochondrial) of the pathway. CO - carbon monoxide, Fe2+ - ferrous iron, Gly - glycine, Suc-CoA - succinyl coenzyme A, ALAS - 5-aminolevulinate synthase, PBGS - porphobilinogen synthase, HMBS - hydroxymethylbilane synthase, UROS - uroporphyrinogen synthase, UROD - uroporphyrinogen decarboxylase, CPOX - coproporphyrinogen oxidase, PPOX - protoporphyrinogen oxidase, FECH - ferrochelatase; HO - haem oxygenase. Enzyme nomenclature and abbreviations according to ()DOI: http://dx.doi.org/10.7554/eLife.12318.003
